# (S)-corytuberine synthase
KEGG ortholog K13389
Symbol: CYP80G2
EC: 1.14.19.51

Reactions catalysed:
  (S)-Reticuline + [Reduced NADPH---hemoprotein reductase] + Oxygen <=> (S)-Corytuberine + [Oxidized NADPH---hemoprotein reductase] + 2 H2O (R08790)

Pathways:
  Isoquinoline alkaloid biosynthesis (map00950)
  Biosynthesis of secondary metabolites (map01110)

Functional classification:
  KEGG Orthology (KO) > Brite Hierarchies > Protein families: metabolism > Cytochrome P450
  Enzymes > 1. Oxidoreductases > 1.14  Acting on paired donors, with incorporation or reduction of molecular oxygen > 1.14.19  With oxidation of a pair of donors resulting in the reduction of O2 to two molecules of water > 1.14.19.51  (S)-corytuberine synthase
  Cytochrome P450 > Cytochrome P450, plant type > CYP80 family

References:
  Ikezawa N et al. Molecular cloning and characterization of CYP80G2, a cytochrome P450 that catalyzes an intramolecular C-C phenol coupling of (S)-reticuline in magnoflorine biosynthesis, from cultured Coptis japonica cells. J Biol Chem 283:8810-21 (2008) doi:10.1074/jbc.M705082200
